L-tyrosine(in) + Na(+)(in) = L-tyrosine(out) + Na(+)(out)
Rhea reaction RHEA:68248

Participants:
- L-tyrosine [L-tyrosine zwitterion] (inside): CHEBI:58315; formula C9H11NO3, charge 0; SMILES [NH3+][C@@H](Cc1ccc(O)cc1)C(=O)[O-]
- Na(+) [sodium(1+)] (inside): CHEBI:29101; formula Na, charge 1; SMILES [Na+]
- L-tyrosine [L-tyrosine zwitterion] (outside): CHEBI:58315; formula C9H11NO3, charge 0; SMILES [NH3+][C@@H](Cc1ccc(O)cc1)C(=O)[O-]
- Na(+) [sodium(1+)] (outside): CHEBI:29101; formula Na, charge 1; SMILES [Na+]
Reaction SMILES (left to right): [NH3+][C@@H](CC1=CC=C(O)C=C1)C(=O)[O-].[Na+]>>[NH3+][C@@H](CC1=CC=C(O)C=C1)C(=O)[O-].[Na+]
Status: approved, transport across a membrane, chemically balanced.
Cross-references: Reactome R-HSA-375473.3

Enzymes curated in Swiss-Prot (4 proteins, 4 organisms):
- Homo sapiens (Human): SLC6A19, Sodium-dependent neutral amino acid transporter B(0)AT1 (Q695T7; experimental; PMID:15286787)
- Mus musculus (Mouse): Slc6a19, Sodium-dependent neutral amino acid transporter B(0)AT1 (Q9D687; by similarity)
- Pongo abelii (Sumatran orangutan) (Pongo pygmaeus abelii): SLC6A19, Sodium-dependent neutral amino acid transporter B(0)AT1 (Q5R6J1; by similarity)
- Rattus norvegicus (Rat): Slc6a19, Sodium-dependent neutral amino acid transporter B(0)AT1 (Q2A865; by similarity)

Literature: PMID:15286787
